MNXR173858: 9beta-pimara-7,15-dien-19-ol,NADPH:oxygen 19-oxidoreductase

Reaction: H(+) + 9beta-pimara-7,15-dien-19-ol + O2 + NADPH = 9beta-pimara-7,15-dien-19-al + NADP(+) + 2 H2O
Mass and charge balanced.
EC numbers: 1.14.13.144 (Transferred entry: 1.14.14.111)

The same reaction in each source database:
- ModelSEED rxn16704 (9beta-pimara-7,15-dien-19-ol,NADPH:oxygen 19-oxidoreductase; (-)-9beta-pimara-7,15-dien-19-ol dehydrogenase; R09863): NADPH + O2 + H+ + 9beta-Pimara-7,15-dien-19-ol = 2 H2O + NADP + 9beta-Pimara-7,15-dien-19-al
